Ionomycin (part 9 of 18)
Oryctolagus cuniculus, Comparative Toxicogenomics Database, MeSH D015759

- [Tetradecanoylphorbol Acetate co-treated with Ionomycin] results in increased expression of KSR2 mRNA (PMID 25613284)
- [Tetradecanoylphorbol Acetate co-treated with Ionomycin] results in increased expression of KTN1 mRNA (PMID 25613284)
- [Tetradecanoylphorbol Acetate co-treated with Ionomycin] results in increased expression of KYAT3 mRNA (PMID 25613284)
- [Tetradecanoylphorbol Acetate co-treated with Ionomycin] results in decreased expression of KYNU mRNA (PMID 25613284)
- [Tetradecanoylphorbol Acetate co-treated with Ionomycin] results in increased expression of L2HGDH mRNA (PMID 25613284)
- [Tetradecanoylphorbol Acetate co-treated with Ionomycin] results in decreased expression of LACC1 mRNA (PMID 25613284)
- [Tetradecanoylphorbol Acetate co-treated with Ionomycin] results in decreased expression of LACTB mRNA (PMID 25613284)
- [Tetradecanoylphorbol Acetate co-treated with Ionomycin] results in decreased expression of LAD1 mRNA (PMID 25613284)
- [Tetradecanoylphorbol Acetate co-treated with Ionomycin] results in increased expression of LAG3 mRNA (PMID 25613284)
- [Tetradecanoylphorbol Acetate co-treated with Ionomycin] results in decreased expression of LAMB1 mRNA (PMID 25613284)
- [Tetradecanoylphorbol Acetate co-treated with Ionomycin] results in decreased expression of LAMB2 mRNA (PMID 25613284)
- [Tetradecanoylphorbol Acetate co-treated with Ionomycin] results in decreased expression of LAMB3 mRNA (PMID 25613284)
- [Tetradecanoylphorbol Acetate co-treated with Ionomycin] results in decreased expression of LAMP1 mRNA (PMID 25613284)
- [Tetradecanoylphorbol Acetate co-treated with Ionomycin] results in decreased expression of LAMP2 mRNA (PMID 25613284)
- [Tetradecanoylphorbol Acetate co-treated with Ionomycin] results in decreased expression of LAMP3 mRNA (PMID 25613284)
- [Tetradecanoylphorbol Acetate co-treated with Ionomycin] results in decreased expression of LAMTOR1 mRNA (PMID 25613284)
- [Tetradecanoylphorbol Acetate co-treated with Ionomycin] results in decreased expression of LAMTOR3 mRNA (PMID 25613284)
- [Tetradecanoylphorbol Acetate co-treated with Ionomycin] results in decreased expression of LAMTOR5 mRNA (PMID 25613284)
- [Tetradecanoylphorbol Acetate co-treated with Ionomycin] results in increased expression of LANCL1 mRNA (PMID 25613284)
- [Tetradecanoylphorbol Acetate co-treated with Ionomycin] results in increased expression of LANCL2 mRNA (PMID 25613284)
- [Tetradecanoylphorbol Acetate co-treated with Ionomycin] results in increased expression of LAP3 mRNA (PMID 25613284)
- [Tetradecanoylphorbol Acetate co-treated with Ionomycin] results in decreased expression of LAPTM4B mRNA (PMID 25613284)
- [Tetradecanoylphorbol Acetate co-treated with Ionomycin] results in decreased expression of LAPTM5 mRNA (PMID 25613284)
- [Tetradecanoylphorbol Acetate co-treated with Ionomycin] results in increased expression of LARP1 mRNA (PMID 25613284)
- [Tetradecanoylphorbol Acetate co-treated with Ionomycin] results in increased expression of LARP1B mRNA (PMID 25613284)
- [Tetradecanoylphorbol Acetate co-treated with Ionomycin] results in increased expression of LAS1L mRNA (PMID 25613284)
- [Tetradecanoylphorbol Acetate co-treated with Ionomycin] results in decreased expression of LASP1 mRNA (PMID 25613284)
- [Tetradecanoylphorbol Acetate co-treated with Ionomycin] results in decreased expression of LAT mRNA (PMID 25613284)
- [Tetradecanoylphorbol Acetate co-treated with Ionomycin] results in decreased expression of LAX1 mRNA (PMID 25613284)
- [Tetradecanoylphorbol Acetate co-treated with Ionomycin] results in increased expression of LBH mRNA (PMID 25613284)
- [Tetradecanoylphorbol Acetate co-treated with Ionomycin] results in decreased expression of LBR mRNA (PMID 25613284)
- [Tetradecanoylphorbol Acetate co-treated with Ionomycin] results in increased expression of LCLAT1 mRNA (PMID 25613284)
- [Tetradecanoylphorbol Acetate co-treated with Ionomycin] results in increased expression of LCORL mRNA (PMID 25613284)
- [Tetradecanoylphorbol Acetate co-treated with Ionomycin] results in decreased expression of LCP1 mRNA (PMID 25613284)
- [Tetradecanoylphorbol Acetate co-treated with Ionomycin] results in decreased expression of LCP2 mRNA (PMID 25613284)
- [Tetradecanoylphorbol Acetate co-treated with Ionomycin] results in decreased expression of LDB1 mRNA (PMID 25613284)
- [Tetradecanoylphorbol Acetate co-treated with Ionomycin] results in increased expression of LDHA mRNA (PMID 25613284)
- [Tetradecanoylphorbol Acetate co-treated with Ionomycin] results in increased expression of LDLR mRNA (PMID 25613284)
- [Tetradecanoylphorbol Acetate co-treated with Ionomycin] results in decreased expression of LDLRAD3 mRNA (PMID 25613284)
- [Tetradecanoylphorbol Acetate co-treated with Ionomycin] results in decreased expression of LDLRAD4 mRNA (PMID 25613284)
- [Tetradecanoylphorbol Acetate co-treated with Ionomycin] results in decreased expression of LDLRAP1 mRNA (PMID 25613284)
- [Tetradecanoylphorbol Acetate co-treated with Ionomycin] results in increased expression of LEPROTL1 mRNA (PMID 25613284)
- [Tetradecanoylphorbol Acetate co-treated with Ionomycin] results in decreased expression of LFNG mRNA (PMID 25613284)
- [Tetradecanoylphorbol Acetate co-treated with Ionomycin] results in decreased expression of LGALS1 mRNA (PMID 25613284)
- [Tetradecanoylphorbol Acetate co-treated with Ionomycin] results in decreased expression of LGALS3 mRNA (PMID 25613284)
- [Tetradecanoylphorbol Acetate co-treated with Ionomycin] results in decreased expression of LGALS3BP mRNA (PMID 25613284)
- [Tetradecanoylphorbol Acetate co-treated with Ionomycin] results in decreased expression of LGALS4 mRNA (PMID 25613284)
- [Tetradecanoylphorbol Acetate co-treated with Ionomycin] results in decreased expression of LGALS8 mRNA (PMID 25613284)
- [Tetradecanoylphorbol Acetate co-treated with Ionomycin] results in decreased expression of LGALSL mRNA (PMID 25613284)
- [Tetradecanoylphorbol Acetate co-treated with Ionomycin] results in decreased expression of LGMN mRNA (PMID 25613284)
- [Tetradecanoylphorbol Acetate co-treated with Ionomycin] results in decreased expression of LHFPL6 mRNA (PMID 25613284)
- [Tetradecanoylphorbol Acetate co-treated with Ionomycin] results in increased expression of LIAS mRNA (PMID 25613284)
- [Tetradecanoylphorbol Acetate co-treated with Ionomycin] results in increased expression of LIF mRNA (PMID 25613284)
- [Tetradecanoylphorbol Acetate co-treated with Ionomycin] results in increased expression of LIG1 mRNA (PMID 25613284)
- [Tetradecanoylphorbol Acetate co-treated with Ionomycin] results in increased expression of LIM2 mRNA (PMID 25613284)
- [Tetradecanoylphorbol Acetate co-treated with Ionomycin] results in decreased expression of LIMA1 mRNA (PMID 25613284)
- [Tetradecanoylphorbol Acetate co-treated with Ionomycin] results in decreased expression of LIMCH1 mRNA (PMID 25613284)
- [Tetradecanoylphorbol Acetate co-treated with Ionomycin] results in decreased expression of LIMD2 mRNA (PMID 25613284)
- [Tetradecanoylphorbol Acetate co-treated with Ionomycin] results in decreased expression of LIMK2 mRNA (PMID 25613284)
- [Tetradecanoylphorbol Acetate co-treated with Ionomycin] results in decreased expression of LIMS1 mRNA (PMID 25613284)
- [Tetradecanoylphorbol Acetate co-treated with Ionomycin] results in decreased expression of LIN37 mRNA (PMID 25613284)
- [Tetradecanoylphorbol Acetate co-treated with Ionomycin] results in increased expression of LIN7C mRNA (PMID 25613284)
- [Tetradecanoylphorbol Acetate co-treated with Ionomycin] results in decreased expression of LIPA mRNA (PMID 25613284)
- [Tetradecanoylphorbol Acetate co-treated with Ionomycin] results in increased expression of LIPT1 mRNA (PMID 25613284)
- [Tetradecanoylphorbol Acetate co-treated with Ionomycin] results in decreased expression of LITAF mRNA (PMID 25613284)
- [Tetradecanoylphorbol Acetate co-treated with Ionomycin] results in increased expression of LLPH mRNA (PMID 25613284)
- [Tetradecanoylphorbol Acetate co-treated with Ionomycin] results in increased expression of LMAN1 mRNA (PMID 25613284)
- [Tetradecanoylphorbol Acetate co-treated with Ionomycin] results in increased expression of LMAN1L mRNA (PMID 25613284)
- [Tetradecanoylphorbol Acetate co-treated with Ionomycin] results in decreased expression of LMBRD1 mRNA (PMID 25613284)
- [Tetradecanoylphorbol Acetate co-treated with Ionomycin] results in decreased expression of LMBRD2 mRNA (PMID 25613284)
- [Tetradecanoylphorbol Acetate co-treated with Ionomycin] affects the expression of LMNB1 mRNA (PMID 25613284)
- [Tetradecanoylphorbol Acetate co-treated with Ionomycin] results in decreased expression of LNPEP mRNA (PMID 25613284)
- [Tetradecanoylphorbol Acetate co-treated with Ionomycin] results in increased expression of LONRF1 mRNA (PMID 25613284)
- [Tetradecanoylphorbol Acetate co-treated with Ionomycin] affects the expression of LONRF3 mRNA (PMID 25613284)
- [Tetradecanoylphorbol Acetate co-treated with Ionomycin] results in decreased expression of LPAR2 mRNA (PMID 25613284)
- [Tetradecanoylphorbol Acetate co-treated with Ionomycin] results in decreased expression of LPAR6 mRNA (PMID 25613284)
- [Tetradecanoylphorbol Acetate co-treated with Ionomycin] results in decreased expression of LPCAT2 mRNA (PMID 25613284)
- [Tetradecanoylphorbol Acetate co-treated with Ionomycin] results in decreased expression of LPCAT3 mRNA (PMID 25613284)
- [Tetradecanoylphorbol Acetate co-treated with Ionomycin] results in decreased expression of LPL mRNA (PMID 25613284)
- [Tetradecanoylphorbol Acetate co-treated with Ionomycin] results in decreased expression of LPXN mRNA (PMID 25613284)
- [Tetradecanoylphorbol Acetate co-treated with Ionomycin] results in decreased expression of LRAT mRNA (PMID 25613284)
- [Tetradecanoylphorbol Acetate co-treated with Ionomycin] results in decreased expression of LRCH4 mRNA (PMID 25613284)
- [Tetradecanoylphorbol Acetate co-treated with Ionomycin] results in decreased expression of LRIG2 mRNA (PMID 25613284)
- [Tetradecanoylphorbol Acetate co-treated with Ionomycin] results in decreased expression of LRIG3 mRNA (PMID 25613284)
- [Tetradecanoylphorbol Acetate co-treated with Ionomycin] results in decreased expression of LRP1 mRNA (PMID 25613284)
- [Tetradecanoylphorbol Acetate co-treated with Ionomycin] results in decreased expression of LRP10 mRNA (PMID 25613284)
- [Tetradecanoylphorbol Acetate co-treated with Ionomycin] results in increased expression of LRP12 mRNA (PMID 25613284)
- [Tetradecanoylphorbol Acetate co-treated with Ionomycin] results in increased expression of LRP3 mRNA (PMID 25613284)
- [Tetradecanoylphorbol Acetate co-treated with Ionomycin] results in decreased expression of LRP6 mRNA (PMID 25613284)
- [Tetradecanoylphorbol Acetate co-treated with Ionomycin] results in increased expression of LRPPRC mRNA (PMID 25613284)
- [Tetradecanoylphorbol Acetate co-treated with Ionomycin] results in increased expression of LRR1 mRNA (PMID 25613284)
- [Tetradecanoylphorbol Acetate co-treated with Ionomycin] results in decreased expression of LRRC10 mRNA (PMID 25613284)
- [Tetradecanoylphorbol Acetate co-treated with Ionomycin] results in decreased expression of LRRC2 mRNA (PMID 25613284)
- [Tetradecanoylphorbol Acetate co-treated with Ionomycin] results in increased expression of LRRC28 mRNA (PMID 25613284)
- [Tetradecanoylphorbol Acetate co-treated with Ionomycin] results in decreased expression of LRRC29 mRNA (PMID 25613284)
- [Tetradecanoylphorbol Acetate co-treated with Ionomycin] results in increased expression of LRRC40 mRNA (PMID 25613284)
- [Tetradecanoylphorbol Acetate co-treated with Ionomycin] results in decreased expression of LRRC51 mRNA (PMID 25613284)
- [Tetradecanoylphorbol Acetate co-treated with Ionomycin] results in increased expression of LRRC58 mRNA (PMID 25613284)
- [Tetradecanoylphorbol Acetate co-treated with Ionomycin] results in decreased expression of LRRC61 mRNA (PMID 25613284)
- [Tetradecanoylphorbol Acetate co-treated with Ionomycin] results in increased expression of LRRC7 mRNA (PMID 25613284)
- [Tetradecanoylphorbol Acetate co-treated with Ionomycin] results in increased expression of LRRC73 mRNA (PMID 25613284)
- [Tetradecanoylphorbol Acetate co-treated with Ionomycin] results in decreased expression of LRRC8D mRNA (PMID 25613284)
- [Tetradecanoylphorbol Acetate co-treated with Ionomycin] results in increased expression of LRRCC1 mRNA (PMID 25613284)
- [Tetradecanoylphorbol Acetate co-treated with Ionomycin] results in decreased expression of LRRK1 mRNA (PMID 25613284)
- [Tetradecanoylphorbol Acetate co-treated with Ionomycin] results in decreased expression of LRRK2 mRNA (PMID 25613284)
- [Tetradecanoylphorbol Acetate co-treated with Ionomycin] results in increased expression of LRWD1 mRNA (PMID 25613284)
- [Tetradecanoylphorbol Acetate co-treated with Ionomycin] results in increased expression of LSMEM2 mRNA (PMID 25613284)
- [Tetradecanoylphorbol Acetate co-treated with Ionomycin] results in increased expression of LTA4H mRNA (PMID 25613284)
- [Tetradecanoylphorbol Acetate co-treated with Ionomycin] results in decreased expression of LTB mRNA (PMID 25613284)
- [Tetradecanoylphorbol Acetate co-treated with Ionomycin] results in decreased expression of LTBR mRNA (PMID 25613284)
- [Tetradecanoylphorbol Acetate co-treated with Ionomycin] results in decreased expression of LTF mRNA (PMID 25613284)
- [Tetradecanoylphorbol Acetate co-treated with Ionomycin] results in decreased expression of LTK mRNA (PMID 25613284)
- [Tetradecanoylphorbol Acetate co-treated with Ionomycin] results in increased expression of LTV1 mRNA (PMID 25613284)
- [Tetradecanoylphorbol Acetate co-treated with Ionomycin] results in increased expression of LUC7L mRNA (PMID 25613284)
- [Tetradecanoylphorbol Acetate co-treated with Ionomycin] results in decreased expression of LY96 mRNA (PMID 25613284)
- [Tetradecanoylphorbol Acetate co-treated with Ionomycin] results in increased expression of LYAR mRNA (PMID 25613284)
- [Tetradecanoylphorbol Acetate co-treated with Ionomycin] results in decreased expression of LYN mRNA (PMID 25613284)
- [Tetradecanoylphorbol Acetate co-treated with Ionomycin] results in increased expression of LYPD1 mRNA (PMID 25613284)
- [Tetradecanoylphorbol Acetate co-treated with Ionomycin] affects the expression of LYRM7 mRNA (PMID 25613284)
- [Tetradecanoylphorbol Acetate co-treated with Ionomycin] affects the expression of LYSET mRNA (PMID 25613284)
- [Tetradecanoylphorbol Acetate co-treated with Ionomycin] affects the expression of LYST mRNA (PMID 25613284)
- [Tetradecanoylphorbol Acetate co-treated with Ionomycin] results in increased expression of LZIC mRNA (PMID 25613284)
- [Tetradecanoylphorbol Acetate co-treated with Ionomycin] results in decreased expression of LZTR1 mRNA (PMID 25613284)
- [Tetradecanoylphorbol Acetate co-treated with Ionomycin] affects the expression of M6PR mRNA (PMID 25613284)
- [Tetradecanoylphorbol Acetate co-treated with Ionomycin] results in decreased expression of MACC1 mRNA (PMID 25613284)
- [Tetradecanoylphorbol Acetate co-treated with Ionomycin] results in decreased expression of MACF1 mRNA (PMID 25613284)
- [Tetradecanoylphorbol Acetate co-treated with Ionomycin] results in decreased expression of MACO1 mRNA (PMID 25613284)
- [Tetradecanoylphorbol Acetate co-treated with Ionomycin] affects the expression of MAD2L1 mRNA (PMID 25613284)
- [Tetradecanoylphorbol Acetate co-treated with Ionomycin] results in increased expression of MAD2L2 mRNA (PMID 25613284)
- [Tetradecanoylphorbol Acetate co-treated with Ionomycin] results in decreased expression of MADD mRNA (PMID 25613284)
- [Tetradecanoylphorbol Acetate co-treated with Ionomycin] results in decreased expression of MAG mRNA (PMID 25613284)
- [Tetradecanoylphorbol Acetate co-treated with Ionomycin] results in increased expression of MAGOH mRNA (PMID 25613284)
- [Tetradecanoylphorbol Acetate co-treated with Ionomycin] results in increased expression of MAGOHB mRNA (PMID 25613284)
- [Tetradecanoylphorbol Acetate co-treated with Ionomycin] results in increased expression of MAK16 mRNA (PMID 25613284)
- [Tetradecanoylphorbol Acetate co-treated with Ionomycin] results in increased expression of MAL mRNA (PMID 25613284)
- [Tetradecanoylphorbol Acetate co-treated with Ionomycin] results in increased expression of MALSU1 mRNA (PMID 25613284)
- [Tetradecanoylphorbol Acetate co-treated with Ionomycin] results in decreased expression of MALT1 mRNA (PMID 25613284)
- [Tetradecanoylphorbol Acetate co-treated with Ionomycin] results in decreased expression of MAML1 mRNA (PMID 25613284)
- [Tetradecanoylphorbol Acetate co-treated with Ionomycin] results in decreased expression of MAML2 mRNA (PMID 25613284)
- [Tetradecanoylphorbol Acetate co-treated with Ionomycin] results in increased expression of MAN1A1 mRNA (PMID 25613284)
- [Tetradecanoylphorbol Acetate co-treated with Ionomycin] results in decreased expression of MAN1C1 mRNA (PMID 25613284)
- [Tetradecanoylphorbol Acetate co-treated with Ionomycin] affects the expression of MAN2A1 mRNA (PMID 25613284)
- [Tetradecanoylphorbol Acetate co-treated with Ionomycin] results in decreased expression of MANBA mRNA (PMID 25613284)
- [Tetradecanoylphorbol Acetate co-treated with Ionomycin] results in increased expression of MANF mRNA (PMID 25613284)
- [Tetradecanoylphorbol Acetate co-treated with Ionomycin] results in increased expression of MAP2K1 mRNA (PMID 25613284)
- [Tetradecanoylphorbol Acetate co-treated with Ionomycin] results in increased expression of MAP2K3 mRNA (PMID 25613284)
- [Tetradecanoylphorbol Acetate co-treated with Ionomycin] results in increased expression of MAP2K4 mRNA (PMID 25613284)
- [Tetradecanoylphorbol Acetate co-treated with Ionomycin] results in decreased expression of MAP2K5 mRNA (PMID 25613284)
- [Tetradecanoylphorbol Acetate co-treated with Ionomycin] results in decreased expression of MAP3K1 mRNA (PMID 25613284)
- [Tetradecanoylphorbol Acetate co-treated with Ionomycin] results in increased expression of MAP3K10 mRNA (PMID 25613284)
- [Tetradecanoylphorbol Acetate co-treated with Ionomycin] results in increased expression of MAP3K12 mRNA (PMID 25613284)
- [Tetradecanoylphorbol Acetate co-treated with Ionomycin] results in decreased expression of MAP3K14 mRNA (PMID 25613284)
- [Tetradecanoylphorbol Acetate co-treated with Ionomycin] affects the expression of MAP3K2 mRNA (PMID 25613284)
- [Tetradecanoylphorbol Acetate co-treated with Ionomycin] results in decreased expression of MAP3K3 mRNA (PMID 25613284)
- [Tetradecanoylphorbol Acetate co-treated with Ionomycin] results in decreased expression of MAP3K5 mRNA (PMID 25613284)
- [Tetradecanoylphorbol Acetate co-treated with Ionomycin] results in decreased expression of MAP3K8 mRNA (PMID 25613284)
- [Tetradecanoylphorbol Acetate co-treated with Ionomycin] results in decreased expression of MAP4K1 mRNA (PMID 25613284)
- [Tetradecanoylphorbol Acetate co-treated with Ionomycin] affects the expression of MAP4K4 mRNA (PMID 25613284)
- [Tetradecanoylphorbol Acetate co-treated with Ionomycin] results in increased expression of MAP4K5 mRNA (PMID 25613284)
- [Tetradecanoylphorbol Acetate co-treated with Ionomycin] results in increased expression of MAP7D3 mRNA (PMID 25613284)
- [Tetradecanoylphorbol Acetate co-treated with Ionomycin] results in increased expression of MAPK12 mRNA (PMID 25613284)
- [Tetradecanoylphorbol Acetate co-treated with Ionomycin] results in increased expression of MAPK1IP1L mRNA (PMID 25613284)
- [Tetradecanoylphorbol Acetate co-treated with Ionomycin] results in increased expression of MAPK6 mRNA (PMID 25613284)
- [Tetradecanoylphorbol Acetate co-treated with Ionomycin] results in increased expression of MAPK8 mRNA (PMID 25613284)
- [Tetradecanoylphorbol Acetate co-treated with Ionomycin] results in increased expression of MAPK8IP1 mRNA (PMID 25613284)
- [Tetradecanoylphorbol Acetate co-treated with Ionomycin] results in decreased expression of MAPK9 mRNA (PMID 25613284)
- [Tetradecanoylphorbol Acetate co-treated with Ionomycin] results in decreased expression of MAPKAPK2 mRNA (PMID 25613284)
- [Tetradecanoylphorbol Acetate co-treated with Ionomycin] results in increased expression of MAPKAPK3 mRNA (PMID 25613284)
- [Tetradecanoylphorbol Acetate co-treated with Ionomycin] results in increased expression of MAPKAPK5 mRNA (PMID 25613284)
- [Tetradecanoylphorbol Acetate co-treated with Ionomycin] results in increased expression of MAPRE1 mRNA (PMID 25613284)
- [Tetradecanoylphorbol Acetate co-treated with Ionomycin] results in increased expression of MAPRE2 mRNA (PMID 25613284)
- [Tetradecanoylphorbol Acetate co-treated with Ionomycin] affects the expression of MAPT mRNA (PMID 25613284)
- [Tetradecanoylphorbol Acetate co-treated with Ionomycin] results in decreased expression of MARCHF1 mRNA (PMID 25613284)
- [Tetradecanoylphorbol Acetate co-treated with Ionomycin] results in decreased expression of MARCHF2 mRNA (PMID 25613284)
- [Tetradecanoylphorbol Acetate co-treated with Ionomycin] results in decreased expression of MARCHF3 mRNA (PMID 25613284)
- [Tetradecanoylphorbol Acetate co-treated with Ionomycin] affects the expression of MARCHF5 mRNA (PMID 25613284)
- [Tetradecanoylphorbol Acetate co-treated with Ionomycin] results in decreased expression of MARCHF6 mRNA (PMID 25613284)
- [Tetradecanoylphorbol Acetate co-treated with Ionomycin] results in decreased expression of MARCHF8 mRNA (PMID 25613284)
- [Tetradecanoylphorbol Acetate co-treated with Ionomycin] affects the expression of MARCHF9 mRNA (PMID 25613284)
- [Tetradecanoylphorbol Acetate co-treated with Ionomycin] results in decreased expression of MARCKS mRNA (PMID 25613284)
- [Tetradecanoylphorbol Acetate co-treated with Ionomycin] results in decreased expression of MARCO mRNA (PMID 25613284)
- [Tetradecanoylphorbol Acetate co-treated with Ionomycin] results in decreased expression of MARF1 mRNA (PMID 25613284)
- [Tetradecanoylphorbol Acetate co-treated with Ionomycin] results in decreased expression of MARK2 mRNA (PMID 25613284)
- [Tetradecanoylphorbol Acetate co-treated with Ionomycin] results in increased expression of MARS1 mRNA (PMID 25613284)
- [Tetradecanoylphorbol Acetate co-treated with Ionomycin] results in decreased expression of MAST1 mRNA (PMID 25613284)
- [Tetradecanoylphorbol Acetate co-treated with Ionomycin] results in increased expression of MASTL mRNA (PMID 25613284)
- [Tetradecanoylphorbol Acetate co-treated with Ionomycin] results in increased expression of MAT2A mRNA (PMID 25613284)
- [Tetradecanoylphorbol Acetate co-treated with Ionomycin] results in decreased expression of MAT2B mRNA (PMID 25613284)
- [Tetradecanoylphorbol Acetate co-treated with Ionomycin] results in decreased expression of MAVS mRNA (PMID 25613284)
- [Tetradecanoylphorbol Acetate co-treated with Ionomycin] results in decreased expression of MBD1 mRNA (PMID 25613284)
- [Tetradecanoylphorbol Acetate co-treated with Ionomycin] results in decreased expression of MBD4 mRNA (PMID 25613284)
- [Tetradecanoylphorbol Acetate co-treated with Ionomycin] results in decreased expression of MBD6 mRNA (PMID 25613284)
- [Tetradecanoylphorbol Acetate co-treated with Ionomycin] affects the expression of MBNL2 mRNA (PMID 25613284)
- [Tetradecanoylphorbol Acetate co-treated with Ionomycin] results in decreased expression of MBNL3 mRNA (PMID 25613284)
- [Tetradecanoylphorbol Acetate co-treated with Ionomycin] results in decreased expression of MBOAT1 mRNA (PMID 25613284)
- [Tetradecanoylphorbol Acetate co-treated with Ionomycin] results in decreased expression of MBTD1 mRNA (PMID 25613284)
- [Tetradecanoylphorbol Acetate co-treated with Ionomycin] affects the expression of MCCC1 mRNA (PMID 25613284)
- [Tetradecanoylphorbol Acetate co-treated with Ionomycin] results in decreased expression of MCEE mRNA (PMID 25613284)
- [Tetradecanoylphorbol Acetate co-treated with Ionomycin] results in increased expression of MCEMP1 mRNA (PMID 25613284)
- [Tetradecanoylphorbol Acetate co-treated with Ionomycin] results in increased expression of MCL1 mRNA (PMID 25613284)
- [Tetradecanoylphorbol Acetate co-treated with Ionomycin] results in increased expression of MCM10 mRNA (PMID 25613284)
- [Tetradecanoylphorbol Acetate co-treated with Ionomycin] results in increased expression of MCM3 mRNA (PMID 25613284)
- [Tetradecanoylphorbol Acetate co-treated with Ionomycin] results in increased expression of MCM4 mRNA (PMID 25613284)
- [Tetradecanoylphorbol Acetate co-treated with Ionomycin] results in increased expression of MCM5 mRNA (PMID 25613284)
- [Tetradecanoylphorbol Acetate co-treated with Ionomycin] results in increased expression of MCM6 mRNA (PMID 25613284)
- [Tetradecanoylphorbol Acetate co-treated with Ionomycin] results in increased expression of MCM7 mRNA (PMID 25613284)
- [Tetradecanoylphorbol Acetate co-treated with Ionomycin] results in increased expression of MCM8 mRNA (PMID 25613284)
- [Tetradecanoylphorbol Acetate co-treated with Ionomycin] results in decreased expression of MCOLN1 mRNA (PMID 25613284)
- [Tetradecanoylphorbol Acetate co-treated with Ionomycin] results in decreased expression of MCOLN2 mRNA (PMID 25613284)
- [Tetradecanoylphorbol Acetate co-treated with Ionomycin] results in decreased expression of MCTP2 mRNA (PMID 25613284)
- [Tetradecanoylphorbol Acetate co-treated with Ionomycin] results in decreased expression of MCUB mRNA (PMID 25613284)
- [Tetradecanoylphorbol Acetate co-treated with Ionomycin] results in increased expression of MCUR1 mRNA (PMID 25613284)
- [Tetradecanoylphorbol Acetate co-treated with Ionomycin] results in decreased expression of MDC1 mRNA (PMID 25613284)
- [Tetradecanoylphorbol Acetate co-treated with Ionomycin] results in increased expression of MDFIC mRNA (PMID 25613284)
- [Tetradecanoylphorbol Acetate co-treated with Ionomycin] results in increased expression of MDH1 mRNA (PMID 25613284)
- [Tetradecanoylphorbol Acetate co-treated with Ionomycin] results in increased expression of MDH2 mRNA (PMID 25613284)
- [Tetradecanoylphorbol Acetate co-treated with Ionomycin] results in decreased expression of ME1 mRNA (PMID 25613284)
- [Tetradecanoylphorbol Acetate co-treated with Ionomycin] results in decreased expression of MEA1 mRNA (PMID 25613284)
- [Tetradecanoylphorbol Acetate co-treated with Ionomycin] results in decreased expression of MECP2 mRNA (PMID 25613284)
- [Tetradecanoylphorbol Acetate co-treated with Ionomycin] results in increased expression of MED1 mRNA (PMID 25613284)
- [Tetradecanoylphorbol Acetate co-treated with Ionomycin] results in increased expression of MED10 mRNA (PMID 25613284)
- [Tetradecanoylphorbol Acetate co-treated with Ionomycin] results in decreased expression of MED12 mRNA (PMID 25613284)
- [Tetradecanoylphorbol Acetate co-treated with Ionomycin] results in decreased expression of MED13L mRNA (PMID 25613284)
- [Tetradecanoylphorbol Acetate co-treated with Ionomycin] results in increased expression of MED17 mRNA (PMID 25613284)
- [Tetradecanoylphorbol Acetate co-treated with Ionomycin] results in increased expression of MED18 mRNA (PMID 25613284)
- [Tetradecanoylphorbol Acetate co-treated with Ionomycin] results in increased expression of MED27 mRNA (PMID 25613284)
- [Tetradecanoylphorbol Acetate co-treated with Ionomycin] results in decreased expression of MED29 mRNA (PMID 25613284)
- [Tetradecanoylphorbol Acetate co-treated with Ionomycin] results in increased expression of MED30 mRNA (PMID 25613284)
- [Tetradecanoylphorbol Acetate co-treated with Ionomycin] results in increased expression of MED6 mRNA (PMID 25613284)
- [Tetradecanoylphorbol Acetate co-treated with Ionomycin] results in decreased expression of MED7 mRNA (PMID 25613284)
- [Tetradecanoylphorbol Acetate co-treated with Ionomycin] results in increased expression of MEDAG mRNA (PMID 25613284)
- [Tetradecanoylphorbol Acetate co-treated with Ionomycin] results in decreased expression of MEF2A mRNA (PMID 25613284)
- [Tetradecanoylphorbol Acetate co-treated with Ionomycin] results in increased expression of MEF2C mRNA (PMID 25613284)
- [Tetradecanoylphorbol Acetate co-treated with Ionomycin] results in decreased expression of MEFV mRNA (PMID 25613284)
- [Tetradecanoylphorbol Acetate co-treated with Ionomycin] results in decreased expression of MEGF9 mRNA (PMID 25613284)
- [Tetradecanoylphorbol Acetate co-treated with Ionomycin] results in decreased expression of MEIS3 mRNA (PMID 25613284)
- [Tetradecanoylphorbol Acetate co-treated with Ionomycin] affects the expression of MELK mRNA (PMID 25613284)
- [Tetradecanoylphorbol Acetate co-treated with Ionomycin] results in decreased expression of MEN1 mRNA (PMID 25613284)
- [Tetradecanoylphorbol Acetate co-treated with Ionomycin] results in increased expression of MESD mRNA (PMID 25613284)
- [Tetradecanoylphorbol Acetate co-treated with Ionomycin] results in increased expression of METAP1 mRNA (PMID 25613284)
- [Tetradecanoylphorbol Acetate co-treated with Ionomycin] results in increased expression of METAP2 mRNA (PMID 25613284)
- [Tetradecanoylphorbol Acetate co-treated with Ionomycin] results in increased expression of METRNL mRNA (PMID 25613284)
- [Tetradecanoylphorbol Acetate co-treated with Ionomycin] results in increased expression of METTL1 mRNA (PMID 25613284)
- [Tetradecanoylphorbol Acetate co-treated with Ionomycin] results in increased expression of METTL13 mRNA (PMID 25613284)
- [Tetradecanoylphorbol Acetate co-treated with Ionomycin] results in increased expression of METTL16 mRNA (PMID 25613284)
- [Tetradecanoylphorbol Acetate co-treated with Ionomycin] results in decreased expression of METTL18 mRNA (PMID 25613284)
- [Tetradecanoylphorbol Acetate co-treated with Ionomycin] results in decreased expression of METTL21C mRNA (PMID 25613284)
